Organism: Penicillium rubens (strain ATCC 28089 / DSM 1075 / NRRL 1951 / Wisconsin 54-1255) (Penicillium chrysogenum)

Member: Short-chain dehydrogenase/reductase prx1, gene prx1, UniProt B6H062, EC 1.1.99.-
  Function: Short-chain dehydrogenase/reductase; part of the gene cluster that mediates the biosynthesis of PR-toxin, a bicyclic sesquiterpene belonging to the eremophilane class and acting as a mycotoxin (PubMed:24239699). The first step of the pathway is catalyzed by the aristolochene synthase which performs the cyclization of trans,trans-farnesyl diphosphate (FPP) to the bicyclic sesquiterpene aristolochene (PubMed:24239699). Following the formation of aristolochene, the non-oxygenated aristolochene is converted to the trioxygenated intermediate eremofortin B, via 7-epi-neopetasone (PubMed:24239699). This conversion appears to involve three enzymes, a hydroxysterol oxidase-like enzyme, the quinone-oxidase prx3 that forms the quinone-type-structure in the bicyclic nucleus of aristolochene with the C8-oxo group and the C-3 hydroxyl group, and the P450 monooxygenase prx9 that introduces the epoxide at the double bond between carbons 1 and 2 (By similarity) (PubMed:24239699). No monoxy or dioxy-intermediates have been reported to be released to the broth, so these three early oxidative reactions may be coupled together (PubMed:24239699). Eremofortin B is further oxidized by another P450 monooxygenase, that introduces a second epoxide between carbons 7 and 11 prior to acetylation to eremofortin A by the acetyltransferase prx11 (By similarity). The second epoxidation may be performed by a second P450 monooxygenase (PubMed:24239699). After the acetylation step, eremofortin A is converted to eremofortin C and then to PR-toxin (PubMed:24239699). First the conversion of eremofortin A to eremofortin C proceeds by oxidation of the side chain of the molecule at C-12 and is catalyzed by the short-chain oxidoreductase prx1 (PubMed:24239699). The cytochrome P450 monooxygenase prx8 also plays a role in this step (By similarity). The primary alcohol formed at C-12 is finally oxidized by the short-chain alcohol dehydrogenase prx4 that forms PR-toxin (PubMed:24239699).
  Evidence for the pathway: experimental (PMID:24239699)
Member: Eremophilane O-acetyltransferase prx11, gene prx11, UniProt B6H069, EC 2.3.1.-
  Function: O-acetyltransferase; part of the gene cluster that mediates the biosynthesis of PR-toxin, a bicyclic sesquiterpene belonging to the eremophilane class and acting as a mycotoxin (PubMed:24239699). The first step of the pathway is catalyzed by the aristolochene synthase which performs the cyclization of trans,trans-farnesyl diphosphate (FPP) to the bicyclic sesquiterpene aristolochene (PubMed:24239699). Following the formation of aristolochene, the non-oxygenated aristolochene is converted to the trioxygenated intermediate eremofortin B, via 7-epi-neopetasone (PubMed:24239699). This conversion appears to involve three enzymes, a hydroxysterol oxidase-like enzyme, the quinone-oxidase prx3 that forms the quinone-type-structure in the bicyclic nucleus of aristolochene with the C8-oxo group and the C-3 hydroxyl group, and the P450 monooxygenase prx9 that introduces the epoxide at the double bond between carbons 1 and 2 (By similarity) (PubMed:24239699). No monoxy or dioxy-intermediates have been reported to be released to the broth, so these three early oxidative reactions may be coupled together (PubMed:24239699). Eremofortin B is further oxidized by another P450 monooxygenase, that introduces a second epoxide between carbons 7 and 11 prior to acetylation to eremofortin A by the acetyltransferase prx11 (By similarity). The second epoxidation may be performed by a second P450 monooxygenase (PubMed:24239699). After the acetylation step, eremofortin A is converted to eremofortin C and then to PR-toxin (PubMed:24239699). First the conversion of eremofortin A to eremofortin C proceeds by oxidation of the side chain of the molecule at C-12 and is catalyzed by the short-chain oxidoreductase prx1 (PubMed:24239699). The cytochrome P450 monooxygenase prx8 also plays a role in this step (By similarity). The primary alcohol formed at C-12 is finally oxidized by the short-chain alcohol dehydrogenase prx4 that forms PR-toxin (PubMed:24239699).
  Evidence for the pathway: curator inference (PMID:24239699)
Member: FAD-dependent monooxygenase prx3, gene prx3, UniProt B6H064, EC 1.-.-.-
  Function: FAD-dependent monooxygenase; part of the gene cluster that mediates the biosynthesis of PR-toxin, a bicyclic sesquiterpene belonging to the eremophilane class and acting as a mycotoxin (PubMed:24239699). The first step of the pathway is catalyzed by the aristolochene synthase which performs the cyclization of trans,trans-farnesyl diphosphate (FPP) to the bicyclic sesquiterpene aristolochene (PubMed:24239699). Following the formation of aristolochene, the non-oxygenated aristolochene is converted to the trioxygenated intermediate eremofortin B, via 7-epi-neopetasone (PubMed:24239699). This conversion appears to involve three enzymes, a hydroxysterol oxidase-like enzyme, the quinone-oxidase prx3 that forms the quinone-type-structure in the bicyclic nucleus of aristolochene with the C8-oxo group and the C-3 hydroxyl group, and the P450 monooxygenase prx9 that introduces the epoxide at the double bond between carbons 1 and 2 (By similarity) (PubMed:24239699). No monoxy or dioxy-intermediates have been reported to be released to the broth, so these three early oxidative reactions may be coupled together (PubMed:24239699). Eremofortin B is further oxidized by another P450 monooxygenase, that introduces a second epoxide between carbons 7 and 11 prior to acetylation to eremofortin A by the acetyltransferase prx11 (By similarity). The second epoxidation may be performed by a second P450 monooxygenase (PubMed:24239699). After the acetylation step, eremofortin A is converted to eremofortin C and then to PR-toxin (PubMed:24239699). First the conversion of eremofortin A to eremofortin C proceeds by oxidation of the side chain of the molecule at C-12 and is catalyzed by the short-chain oxidoreductase prx1 (PubMed:24239699). The cytochrome P450 monooxygenase prx8 also plays a role in this step (By similarity). The primary alcohol formed at C-12 is finally oxidized by the short-chain alcohol dehydrogenase prx4 that forms PR-toxin (PubMed:24239699).
  Evidence for the pathway: curator inference (PMID:24239699)
Member: Short-chain dehydrogenase/reductase prx4, gene prx4, UniProt B6H065, EC 1.1.99.-
  Location: Membrane; Single-pass membrane protein
  Function: Short-chain dehydrogenase/reductase; part of the gene cluster that mediates the biosynthesis of PR-toxin, a bicyclic sesquiterpene belonging to the eremophilane class and acting as a mycotoxin (PubMed:24239699). The first step of the pathway is catalyzed by the aristolochene synthase which performs the cyclization of trans,trans-farnesyl diphosphate (FPP) to the bicyclic sesquiterpene aristolochene (PubMed:24239699). Following the formation of aristolochene, the non-oxygenated aristolochene is converted to the trioxygenated intermediate eremofortin B, via 7-epi-neopetasone (PubMed:24239699). This conversion appears to involve three enzymes, a hydroxysterol oxidase-like enzyme, the quinone-oxidase prx3 that forms the quinone-type-structure in the bicyclic nucleus of aristolochene with the C8-oxo group and the C-3 hydroxyl group, and the P450 monooxygenase prx9 that introduces the epoxide at the double bond between carbons 1 and 2 (By similarity) (PubMed:24239699). No monoxy or dioxy-intermediates have been reported to be released to the broth, so these three early oxidative reactions may be coupled together (PubMed:24239699). Eremofortin B is further oxidized by another P450 monooxygenase, that introduces a second epoxide between carbons 7 and 11 prior to acetylation to eremofortin A by the acetyltransferase prx11 (By similarity). The second epoxidation may be performed by a second P450 monooxygenase (PubMed:24239699). After the acetylation step, eremofortin A is converted to eremofortin C and then to PR-toxin (PubMed:24239699). First the conversion of eremofortin A to eremofortin C proceeds by oxidation of the side chain of the molecule at C-12 and is catalyzed by the short-chain oxidoreductase prx1 (PubMed:24239699). The cytochrome P450 monooxygenase prx8 also plays a role in this step (By similarity). The primary alcohol formed at C-12 is finally oxidized by the short-chain alcohol dehydrogenase prx4 that forms PR-toxin (PubMed:24239699).
  Evidence for the pathway: experimental (PMID:24239699)
Member: Short-chain dehydrogenase/reductase prx6, gene prx6, UniProt B6H060, EC 1.1.99.-
  Function: Short-chain dehydrogenase/reductase; part of the gene cluster that mediates the biosynthesis of PR-toxin, a bicyclic sesquiterpene belonging to the eremophilane class and acting as a mycotoxin (PubMed:24239699). The first step of the pathway is catalyzed by the aristolochene synthase which performs the cyclization of trans,trans-farnesyl diphosphate (FPP) to the bicyclic sesquiterpene aristolochene (PubMed:24239699). Following the formation of aristolochene, the non-oxygenated aristolochene is converted to the trioxygenated intermediate eremofortin B, via 7-epi-neopetasone (PubMed:24239699). This conversion appears to involve three enzymes, a hydroxysterol oxidase-like enzyme, the quinone-oxidase prx3 that forms the quinone-type-structure in the bicyclic nucleus of aristolochene with the C8-oxo group and the C-3 hydroxyl group, and the P450 monooxygenase prx9 that introduces the epoxide at the double bond between carbons 1 and 2 (By similarity) (PubMed:24239699). No monoxy or dioxy-intermediates have been reported to be released to the broth, so these three early oxidative reactions may be coupled together (PubMed:24239699). Eremofortin B is further oxidized by another P450 monooxygenase, that introduces a second epoxide between carbons 7 and 11 prior to acetylation to eremofortin A by the acetyltransferase prx11 (By similarity). The second epoxidation may be performed by a second P450 monooxygenase (PubMed:24239699). After the acetylation step, eremofortin A is converted to eremofortin C and then to PR-toxin (PubMed:24239699). First the conversion of eremofortin A to eremofortin C proceeds by oxidation of the side chain of the molecule at C-12 and is catalyzed by the short-chain oxidoreductase prx1 (PubMed:24239699). The cytochrome P450 monooxygenase prx8 also plays a role in this step (By similarity). The primary alcohol formed at C-12 is finally oxidized by the short-chain alcohol dehydrogenase prx4 that forms PR-toxin (PubMed:24239699).
  Evidence for the pathway: curator inference (PMID:24239699)
Member: Short-chain dehydrogenase/reductase prx7, gene prx7, UniProt B6H061, EC 1.1.99.-
  Function: Short-chain dehydrogenase/reductase; part of the gene cluster that mediates the biosynthesis of PR-toxin, a bicyclic sesquiterpene belonging to the eremophilane class and acting as a mycotoxin (PubMed:24239699). The first step of the pathway is catalyzed by the aristolochene synthase which performs the cyclization of trans,trans-farnesyl diphosphate (FPP) to the bicyclic sesquiterpene aristolochene (PubMed:24239699). Following the formation of aristolochene, the non-oxygenated aristolochene is converted to the trioxygenated intermediate eremofortin B, via 7-epi-neopetasone (PubMed:24239699). This conversion appears to involve three enzymes, a hydroxysterol oxidase-like enzyme, the quinone-oxidase prx3 that forms the quinone-type-structure in the bicyclic nucleus of aristolochene with the C8-oxo group and the C-3 hydroxyl group, and the P450 monooxygenase prx9 that introduces the epoxide at the double bond between carbons 1 and 2 (By similarity) (PubMed:24239699). No monoxy or dioxy-intermediates have been reported to be released to the broth, so these three early oxidative reactions may be coupled together (PubMed:24239699). Eremofortin B is further oxidized by another P450 monooxygenase, that introduces a second epoxide between carbons 7 and 11 prior to acetylation to eremofortin A by the acetyltransferase prx11 (By similarity). The second epoxidation may be performed by a second P450 monooxygenase (PubMed:24239699). After the acetylation step, eremofortin A is converted to eremofortin C and then to PR-toxin (PubMed:24239699). First the conversion of eremofortin A to eremofortin C proceeds by oxidation of the side chain of the molecule at C-12 and is catalyzed by the short-chain oxidoreductase prx1 (PubMed:24239699). The cytochrome P450 monooxygenase prx8 also plays a role in this step (By similarity). The primary alcohol formed at C-12 is finally oxidized by the short-chain alcohol dehydrogenase prx4 that forms PR-toxin (PubMed:24239699).
  Evidence for the pathway: curator inference (PMID:24239699)
Member: Cytochrome P450 monooxygenase prx8, gene prx8, UniProt B6H066, EC 1.-.-.-
  Cofactors: heme
  Location: Membrane; Single-pass membrane protein
  Function: Cytochrome P450 monooxygenase; part of the gene cluster that mediates the biosynthesis of PR-toxin, a bicyclic sesquiterpene belonging to the eremophilane class and acting as a mycotoxin (PubMed:24239699). The first step of the pathway is catalyzed by the aristolochene synthase which performs the cyclization of trans,trans-farnesyl diphosphate (FPP) to the bicyclic sesquiterpene aristolochene (PubMed:24239699). Following the formation of aristolochene, the non-oxygenated aristolochene is converted to the trioxygenated intermediate eremofortin B, via 7-epi-neopetasone (PubMed:24239699). This conversion appears to involve three enzymes, a hydroxysterol oxidase-like enzyme, the quinone-oxidase prx3 that forms the quinone-type-structure in the bicyclic nucleus of aristolochene with the C8-oxo group and the C-3 hydroxyl group, and the P450 monooxygenase prx9 that introduces the epoxide at the double bond between carbons 1 and 2 (By similarity) (PubMed:24239699). No monoxy or dioxy-intermediates have been reported to be released to the broth, so these three early oxidative reactions may be coupled together (PubMed:24239699). Eremofortin B is further oxidized by another P450 monooxygenase, that introduces a second epoxide between carbons 7 and 11 prior to acetylation to eremofortin A by the acetyltransferase prx11 (By similarity). The second epoxidation may be performed by a second P450 monooxygenase (PubMed:24239699). After the acetylation step, eremofortin A is converted to eremofortin C and then to PR-toxin (PubMed:24239699). First the conversion of eremofortin A to eremofortin C proceeds by oxidation of the side chain of the molecule at C-12 and is catalyzed by the short-chain oxidoreductase prx1 (PubMed:24239699). The cytochrome P450 monooxygenase prx8 also plays a role in this step (By similarity). The primary alcohol formed at C-12 is finally oxidized by the short-chain alcohol dehydrogenase prx4 that forms PR-toxin (PubMed:24239699).
  Evidence for the pathway: curator inference (PMID:24239699)
Member: Cytochrome P450 monooxygenase prx9, gene prx9, UniProt B6H067, EC 1.-.-.-
  Cofactors: heme
  Location: Membrane; Single-pass membrane protein
  Function: Cytochrome P450 monooxygenase; part of the gene cluster that mediates the biosynthesis of PR-toxin, a bicyclic sesquiterpene belonging to the eremophilane class and acting as a mycotoxin (PubMed:24239699). The first step of the pathway is catalyzed by the aristolochene synthase which performs the cyclization of trans,trans-farnesyl diphosphate (FPP) to the bicyclic sesquiterpene aristolochene (PubMed:24239699). Following the formation of aristolochene, the non-oxygenated aristolochene is converted to the trioxygenated intermediate eremofortin B, via 7-epi-neopetasone (PubMed:24239699). This conversion appears to involve three enzymes, a hydroxysterol oxidase-like enzyme, the quinone-oxidase prx3 that forms the quinone-type-structure in the bicyclic nucleus of aristolochene with the C8-oxo group and the C-3 hydroxyl group, and the P450 monooxygenase prx9 that introduces the epoxide at the double bond between carbons 1 and 2 (By similarity) (PubMed:24239699). No monoxy or dioxy-intermediates have been reported to be released to the broth, so these three early oxidative reactions may be coupled together (PubMed:24239699). Eremofortin B is further oxidized by another P450 monooxygenase, that introduces a second epoxide between carbons 7 and 11 prior to acetylation to eremofortin A by the acetyltransferase prx11 (By similarity). The second epoxidation may be performed by a second P450 monooxygenase (PubMed:24239699). After the acetylation step, eremofortin A is converted to eremofortin C and then to PR-toxin (PubMed:24239699). First the conversion of eremofortin A to eremofortin C proceeds by oxidation of the side chain of the molecule at C-12 and is catalyzed by the short-chain oxidoreductase prx1 (PubMed:24239699). The cytochrome P450 monooxygenase prx8 also plays a role in this step (By similarity). The primary alcohol formed at C-12 is finally oxidized by the short-chain alcohol dehydrogenase prx4 that forms PR-toxin (PubMed:24239699).
  Evidence for the pathway: curator inference (PMID:24239699)

Pathway: Sesquiterpene biosynthesis in Penicillium rubens (strain ATCC 28089 / DSM 1075 / NRRL 1951 / Wisconsin 54-1255) (Penicillium chrysogenum).
